Oprk1 (opioid receptor, kappa 1)
Mus musculus, PhosphoSitePlus regulatory sites

Protein type: GPCR, family 1; Membrane protein, integral; Membrane protein, multi-pass; Receptor, GPCR
UniProt: P33534

Modified sites with a known effect (4):
- S356 phosphorylation: KMRMERQsTNRVRNT | function: receptor internalization, induced; intracellular localization | PMID 26635353; 28893975
- T357 phosphorylation: MRMERQStNRVRNTV | function: receptor internalization, induced; intracellular localization | PMID 26635353; 28893975
- T363 phosphorylation: STNRVRNtVQDPASM | function: receptor internalization, induced; intracellular localization; phosphorylation | PMID 26635353; 35652052
- S369 phosphorylation: NTVQDPAsMRDVGGM | function: activity, induced; receptor internalization, induced; receptor desensitization, altered; intracellular localization; phosphorylation | process: signaling pathway regulation | note: induces phosphorylation of ERK1/2 and p38MAPK, induces KOR/ p38MAPK signaling | PMID 14597630; 19773548; 21370032; 26635353; 35652052
